EC 2.5.1.44: homospermidine synthase

Reaction catalysed:
- 2 putrescine = sym-homospermidine + NH4(+)
- putrescine + spermidine = sym-homospermidine + propane-1,3-diamine
Comments:
- The reaction of this bacterial enzyme occurs in three steps, with some of the intermediates presumably remaining enzyme-bound: (1) NAD(+)-dependent dehydrogenation of either putrescine or spermidine. (2) Attack by water forming 4-aminobutanal (and releasing ammonia or propane-1,3-diamine, respectively). (3) Condensation of 4-aminobutanal with putrescine, which forms homospermidine and restores NAD(+).
- Differs from the eukaryotic enzyme EC 2.5.1.45, which cannot use putrescine as donor of the aminobutyl group.
Class: Transferases (EC 2.-.-.-) > Transferring alkyl or aryl groups, other than methyl groups (EC 2.5.-.-) > Transferring alkyl or aryl groups, other than methyl groups (EC 2.5.1.-)
Rhea reactions: putrescine + spermidine = sym-homospermidine + propane-1,3-diamine (RHEA:11236); 2 putrescine = sym-homospermidine + NH4(+) (RHEA:18645)
Cofactors recorded on its proteins: NAD(+) (2)

Swiss-Prot proteins (2 in 2 organisms):
- Blastochloris viridis (Rhodopseudomonas viridis): hss (O32323)
- Mesorhizobium japonicum (strain LMG 29417 / CECT 9101 / MAFF 303099) (Mesorhizobium loti (strain MAFF 303099)): hss (Q98H64)
